Organism: Escherichia coli K-12 MG1655
EC: 1.2.8.1
General function: Involved in electron carrier activity
Specific function: Oxidoreductase required for the transfer of electrons from pyruvate to flavodoxin (Potential)

Reactions
2 Reduced ferredoxin + Acetyl-CoA + Carbon dioxide + 2 Hydrogen ion + Oxidized ferredoxin <=> 2 Oxidized ferredoxin + Pyruvic acid + Coenzyme A + Reduced ferredoxin
Coenzyme A + 2 flavodoxin semi oxidized + Pyruvic acid <=> Acetyl-CoA + Carbon dioxide + 2 Flavodoxin reduced + Hydrogen ion

Metabolites
Acetyl-CoA; Carbon dioxide; Coenzyme A; Hydrogen ion; Pyruvic acid

Gene Ontology
Function: binding; catalytic activity; cation binding; electron carrier activity; ion binding; iron ion binding; iron-sulfur cluster binding; metal cluster binding; metal ion binding; oxidoreductase activity; oxidoreductase activity, acting on the aldehyde or oxo group of donors; thiamin pyrophosphate binding; transition metal ion binding; vitamin binding
Process: metabolic process; oxidation reduction

References
PMID 9097039, PMID 9278503, PMID 9025293, PMID 16738553

Protein: Probable pyruvate-flavodoxin oxidoreductase (ydbK, b1378, UniProt P52647)